A KEGG ortholog group

Functional classification
* KEGG Orthology (KO) > Brite Hierarchies > Protein families: genetic information processing > Mitochondrial biogenesis
* Mitochondrial biogenesis > Mitochondrial protein import machinery > Outer membrane > Other outer membrane factor

Name of this ortholog: armadillo repeat-containing X-linked protein 3
KEGG ortholog K26189
Symbol: ARMCX3

Genes in model organisms
* Homo sapiens (human): ARMCX3
* Mus musculus (house mouse): Armcx3
* Rattus norvegicus (rat): Armcx3

References
* Mou Z et al. The armadillo repeat-containing protein, ARMCX3, physically and functionally interacts with the developmental regulatory factor Sox10. J Biol Chem 284:13629-13640 (2009) doi:10.1074/jbc.M901177200
* Lopez-Domenech G et al. The Eutherian Armcx genes regulate mitochondrial trafficking in neurons and interact with Miro and Trak2. Nat Commun 3:814 (2012) doi:10.1038/ncomms1829
